Compound: Neopterin
KEGG compound C05926
Also called: [S-(R*,S*)]-2-Amino-6-(1,2,3-trihydroxypropyl)-1H-pteridin-4-one; [S-(R*,S*)]-2-Amino-6-(1,2,3-trihydroxypropyl)-1H-pteridine-4-one; [S-(R*,S*)]-2-Amino-6-(1,2,3-trihydroxypropyl)-1H-pteridin-4-on; 6-(D-erythro-1,2,3-Trihydroxypropyl)pterin; 6-D-erythro-Neopterin; D-erythro-Neopterin; D-Neopterin

## Properties
* Formula: C9H11N5O4
* Exact mass: 253.0811
* Mol weight: 253.22

## Reactions
* 7,8-Dihydroneopterin + Acceptor <=> Neopterin + Reduced acceptor (R04622)

## Pathways
* Folate biosynthesis (map00790)

## Cross-references
* CAS: 2009-64-5
* PubChem: 8214
* ChEBI: 49771
* PDB-CCD: NEU[PDBj]
* J-GLOBAL: J108.020B
